CD248: innate immunity interactions
Curated in InnateDB. Organism: Homo sapiens.

- CD248 interacts with LGALS3BP (physical association). coimmunoprecipitation, neuroblastoma cell line, PMID 18490383